beta-Glucans
Homo sapiens, Comparative Toxicogenomics Database, MeSH D047071

Beta-Glucans results in decreased expression of mRNA:
- ABL1, BAK1, BCL2L1, MAP2K6 (PMID 25970150)

Beta-Glucans results in increased expression of mRNA:
- IL10, IL23A (PMID 18490488)

Beta-Glucans results in increased expression of protein:
- IL10, IL12B (PMID 18490488)

Interactions in context:
- [beta-Glucans co-treated with resiquimod co-treated with IFNG protein] results in increased expression of IL12A mRNA (PMID 18490488)
- IFNG protein inhibits the reaction [beta-Glucans results in increased expression of IL10 mRNA] (PMID 18490488)
- IFNG protein inhibits the reaction [beta-Glucans results in increased expression of IL10 protein] (PMID 18490488)
- IFNG protein inhibits the reaction [beta-Glucans results in increased expression of [IL12B protein binds to IL23A protein]] (PMID 18490488)
- IFNG protein inhibits the reaction [beta-Glucans results in increased expression of IL23A mRNA] (PMID 18490488)
- IFNG protein promotes the reaction [beta-Glucans results in increased expression of [IL12A protein binds to IL12B protein]] (PMID 18490488)
- resiquimod promotes the reaction [beta-Glucans results in increased expression of IL10 mRNA] (PMID 18490488)
- resiquimod promotes the reaction [beta-Glucans results in increased expression of IL10 protein] (PMID 18490488)
- [beta-Glucans co-treated with resiquimod] results in increased expression of [IL12A protein binds to IL12B protein] (PMID 18490488)
- beta-Glucans results in increased expression of [IL12B protein binds to IL23A protein] (PMID 18490488)
- resiquimod promotes the reaction [beta-Glucans results in increased expression of IL12B protein] (PMID 18490488)
- resiquimod promotes the reaction [beta-Glucans results in increased expression of [IL12B protein binds to IL23A protein]] (PMID 18490488)
- resiquimod promotes the reaction [beta-Glucans results in increased expression of IL23A mRNA] (PMID 18490488)

Effects on cell and tissue processes:
- beta-Glucans results in increased negative regulation of cell growth, in MCF-7 Cells (PMID 25970150)
- beta-Glucans results in increased negative regulation of cell population proliferation, in MCF-7 Cells (PMID 25970150)
